Drug: Dibotatug (USAN/INN)
KEGG drug D13269

Properties
* Formula: C6428H9942N1702O2014S46
* Exact mass: 144673.5017
* Mol weight: 144762.99
* Type: Peptide Monoclonal antibody
* Sequence: (Heavy chain) EVQLLESGGG LVKPGGSLRL SCAASGFTFS SYSMNWVRQA PGKGLEWVSS ISTSSNFIYY ADSVKGRFTI SRDNAKNSLY LQMNSLRAED TAVYYCARDL GRYYYYMDVW GKGTTVTVSS ASTKGPSVFP LAPSSKSTSG GTAALGCLVK DYFPEPVTVS WNSGALTSGV HTFPAVLQSS GLYSLSSVVT VPSSSLGTQT YICNVNHKPS NTKVDKRVEP KSCDKTHTCP PCPAPELLGG PSVFLFPPKP KDTLMISRTP EVTCVVVDVS HEDPEVKFNW YVDGVEVHNA KTKPREEQYN STYRVVSVLT VLHQDWLNGK EYKCKVSNKA LPAPIEKTIS KAKGQPREPQ VYTLPPSREE MTKNQVSLTC LVKGFYPSDI AVEWESNGQP ENNYKTTPPV LDSDGSFFLY SKLTVDKSRW QQGNVFSCSV MHEALHNHYT QKSLSLSPGK (Light chain) DIVMTQSPSS LSASVGDRVT ITCRASQSIS SWLAWYQQKP GKAPKSLIYA ASSLQSGVPS KFSGSGSGTD FTLTISSLQP EDVATYYCQK YNSAPFTFGP GTKVDIKRTV AAPSVFIFPP SDEQLKSGTA SVVCLLNNFY PREAKVQWKV DNALQSGNSQ ESVTEQDSKD STYSLSSTLT LSKADYEKHK VYACEVTHQG LSSPVTKSFN RGEC (Disulfide bridge: H22-H96, H147-H203, H223-L214, H229-H'229, H232-H'232, H264-H324, H370-H428, H'22-H'96, H'147-H'203, H'223-L'214, H'264-H'324, H'370-H'428, L23-L88, L134-L194, L'23-L'88, L'134-L'194)

Efficacy
* Antineoplastic, Anti-killer cell lectin like receptor antibody

Targets
* KLRD1 (CD94)

Pathways of the targets
* Antigen processing and presentation (hsa04612)
* Natural killer cell mediated cytotoxicity (hsa04650)

Classification
* Target-based classification of drugs > Signaling molecules and receptors > Pattern recognition receptors > C-type lectin receptors > KLRD1 (CD94)

Cross-references
* CAS: 2842038-48-4
* PubChem: 527701172
* » Japanese version   » Back
